SWI5-dependent HO expression protein 2
KEGG ortholog K18736
Symbol: SHE2

[Functional classification]
- KEGG Orthology (KO) > Brite Hierarchies > Protein families: genetic information processing > Messenger RNA biogenesis
- Messenger RNA biogenesis > Eukaryotic type > mRNA surveillance and transport factors > Factors involved in mRNA localization > Cargo complex

[Genes in model organisms]
- Saccharomyces cerevisiae (budding yeast): SHE2

[References]
- Bohl F et al. She2p, a novel RNA-binding protein tethers ASH1 mRNA to the Myo4p myosin motor via She3p. EMBO J 19:5514-24 (2000) doi:10.1093/emboj/19.20.5514
